# (GlcNAc)2 (Man)13 (Asn)1
KEGG glycan G03757

[Properties]
  Mass: 2514.2 (Asn)
  Composition: (GlcNAc)2 (Man)13 (Asn)1

[Cross-references]
  CCSD
  GlyTouCan: G40271HI
  JCGGDB: JCGG-STR002322
